acetyl-CoA biosynthesis II (NADP-dependent pyruvate dehydrogenase)

1 reaction in ModelSEED biochemistry, ordered through shared intermediates.

1. pyruvate:NADP+ 2-oxidoreductase (CoA-acetylating) (rxn00155): NADP + CoA + Pyruvate <=> NADPH + CO2 + Acetyl-CoA. EC 1.2.1.51

Classes: Acetyl-CoA Biosynthesis; Generation of Precursor Metabolite and Energy